H3c6 (MGI:MGI:2448326)
Organism: Mus musculus
Type: Gene Ontology causal activity model

Other statements:
- H3c6 (located in chromatin) [PMID 20676102]